Curated model of A. baumannii AB0057 (BioModels MODEL2406250011): Lipopolysaccharide biosynthesis
Organism: Acinetobacter baumannii AB0057
30 reactions and 15 genes.

- D-Arabinose 5-phosphate + H2O + Phosphoenolpyruvate <-> 3-Deoxy-D-manno-octulosonate 8-phosphate + phosphate in the cytoplasm. 3-deoxy -D-manno-octulosonic -acid 8-phosphate synthase (EC 2.5.1.55), encoded by g.1744.peg.1711. Rhea 14053, 14054; KEGG R03254; MetaNetX MNXR141202.
- H2O + 3-Deoxy-D-manno-octulosonate 8-phosphate -> 3-Deoxy-D-manno-2-octulosonate + phosphate in the cytoplasm. 3-deoxy-manno-octulosonate-8-phosphatase (EC 3.1.3.45), encoded by g.1744.peg.639. Rhea 11500, 11501; MetaNetX MNXR141191.
- CTP + 3-Deoxy-D-manno-2-octulosonate -> CMP-3-deoxy-D-manno-octulosonate + Diphosphate in the cytoplasm. 3-deoxy-manno-octulosonate cytidylyltransferase (EC 2.7.7.38), encoded by g.1744.peg.953 or g.1744.peg.118 or g.1744.peg.1631. Rhea 23448, 23449; MetaNetX MNXR100932.
- CMP-3-deoxy-D-manno-octulosonate + KDO-lipid IV(A) <-> CMP + H+ + KDO(2)-lipid IV(A) in the cytoplasm. 3-deoxy-D-manno-octulosonic acid transferase (EC 2.4.99.13), encoded by g.1744.peg.2285. Rhea 28062, 28063; KEGG R05074, R06285; MetaNetX MNXR101684.
- Dodecanoyl-ACP (n-C12:0ACP) + KDO(2)-lipid IV(A) -> acyl carrier protein + KDO(2)-lipid IV(A) with laurate in the cytoplasm. Endotoxin Synthesis (lauroyl transferase) (EC 2.3.1.-, 2.3.1.241), encoded by g.1744.peg.2360 or g.1744.peg.3299 or g.1744.peg.98. MetaNetX MNXR97899.
- KDO(2)-lipid IV(A) with laurate + Myristoyl-ACP (n-C14:0ACP) -> acyl carrier protein + KDO(2)-lipid (A) in the cytoplasm. Endotoxin Synthesis (myristoyl transferase) (EC 2.3.1.-, 2.3.1.243), encoded by unknown gene. MetaNetX MNXR97901.
- ADP-L-glycero-D-manno-heptose + KDO(2)-lipid (A) -> ADP + H+ + heptosyl-kdo2-lipidA in the cytoplasm. Heptosyltransferase I (LPS core synthesis) (EC 2.4.1.-, 2.4.-.-), encoded by unknown gene. Rhea 28402, 28403; MetaNetX MNXR100602.
- ADP-L-glycero-D-manno-heptose + heptosyl-kdo2-lipidA -> ADP + H+ + heptosyl-heptosyl-kdo2-lipidA in the cytoplasm. Heptosyltransferase II (LPS core synthesis) (EC 2.4.1.-), encoded by unknown gene. Rhea 28538, 28539; MetaNetX MNXR100604.
- ATP + heptosyl-heptosyl-kdo2-lipidA -> ADP + H+ + phospho-heptosyl-heptosyl-kdo2-lipidA in the cytoplasm. LPS heptose kinase I (LPS core synthesis) (EC 2.7.1.166), encoded by unknown gene. MetaNetX MNXR138511.
- ADP-L-glycero-D-manno-heptose + phospho-heptosyl-heptosyl-kdo2-lipidA -> ADP + H+ + heptosyl-phospho-heptosyl-heptosyl-kdo2-lipidA in the cytoplasm. Heptosyltransferase III (LPS core synthesis) (EC 2.4.1.-), encoded by unknown gene. MetaNetX MNXR100606.
- ATP + heptosyl-phospho-heptosyl-heptosyl-kdo2-lipidA -> ADP + H+ + phospho-heptosyl-phospho-heptosyl-heptosyl-kdo2-lipidA in the cytoplasm. LPS heptose kinase II (LPS core synthesis) (EC 2.7.1.167), encoded by unknown gene. MetaNetX MNXR138512.
- CMP-3-deoxy-D-manno-octulosonate + phospho-heptosyl-phospho-heptosyl-heptosyl-kdo2-lipidA -> CMP + H+ + kdo-phospho-heptosyl-phospho-heptosyl-heptosyl-kdo2-lipidA in the cytoplasm. 3-deoxy-D-manno-octulosonic acid transferase III (LPS core biosynthesis) (EC 2.4.99.12), encoded by unknown gene. MetaNetX MNXR101686.
- dTDP-L-rhamnose + kdo-phospho-heptosyl-phospho-heptosyl-heptosyl-kdo2-lipidA -> dTDP + H+ + inner core oligosaccharide lipid A (E coli) in the cytoplasm. Rhamnosyltransferase I (LPS core biosynthesis) (EC 2.4.1.-), encoded by unknown gene. MetaNetX MNXR104025.
- inner core oligosaccharide lipid A (E coli) + UDPglucose -> glucosyl-inner core oligosaccharide lipid A + H+ + UDP in the cytoplasm. Glucosyltransferase I (LPS core synthesis) (EC 2.4.1.-), encoded by unknown gene. MetaNetX MNXR143137.
- glucosyl-inner core oligosaccharide lipid A + UDPglucose -> galactosyl-glucosyl-inner core oligosaccharide lipid A + H+ + UDP in the cytoplasm. Galactosyltransferase I (LPS core synthesis) (EC 2.4.1.-), encoded by unknown gene. MetaNetX MNXR143120.
- galactosyl-glucosyl-inner core oligosaccharide lipid A + UDPglucose -> glucosyl-galactosyl-glucosyl-inner core oligosaccharide lipid A + H+ + UDP in the cytoplasm. Glucosyltransferase II (LPS core synthesis) (EC 2.4.1.-), encoded by unknown gene. MetaNetX MNXR143138.
- glucosyl-galactosyl-glucosyl-inner core oligosaccharide lipid A + UDPglucose -> glucosyl-glucosyl-galactosyl-glucosyl-inner core oligosaccharide lipid A + H+ + UDP in the cytoplasm. Glucosyltransferase III (LPS core synthesis) (EC 2.4.1.-), encoded by unknown gene. MetaNetX MNXR143139.
- ADP-L-glycero-D-manno-heptose + glucosyl-glucosyl-galactosyl-glucosyl-inner core oligosaccharide lipid A -> ADP + core oligosaccharide lipid A + H+ in the cytoplasm. Heptosyltransferase IV (LPS core synthesis) (EC 2.4.1.56), encoded by unknown gene. MetaNetX MNXR100607.
- CMP-3-deoxy-D-manno-octulosonate + 2,3,23-Tetrakis(beta-hydroxymyristoyl)-D-glucosaminyl-1,6-beta-D-glucosamine 1,4-bisphosphate -> CMP + H+ + KDO-lipid IV(A) in the cytoplasm. 3-deoxy-D-manno-octulosonic acid transferase (EC 2.4.99.12), encoded by g.1744.peg.2285. Rhea 28066, 28067; KEGG R04658; MetaNetX MNXR101683.
- Sedoheptulose 7-phosphate <-> D-Glycero-D-manno-heptose 7-phosphate in the cytoplasm. sedoheptulose 7-phosphate isomerase (reversible) (EC 5.3.1.-), encoded by unknown gene.
- ATP + D-Glycero-D-manno-heptose 7-phosphate -> ADP + D-Glycero-D-manno-heptose 1,7-bisphosphate + H+ in the cytoplasm. D-glycero-D-manno-heptose 7-phosphate kinase (EC 2.7.1.167, 2.7.7.70), encoded by unknown gene. MetaNetX MNXR143147.
- D-Glycero-D-manno-heptose 1,7-bisphosphate + H2O -> D-Glycero-D-manno-heptose 1-phosphate + phosphate in the cytoplasm. D-glycero-D-manno-heptose 1,7-bisphosphate phosphatase (EC 3.1.3.82, 3.1.3.83), encoded by unknown gene. MetaNetX MNXR100380.
- ATP + D-Glycero-D-manno-heptose 1-phosphate + H+ -> ADP-D-glycero-D-manno-heptose + Diphosphate in the cytoplasm. D-glycero-D-manno-hepose 1-phosphate adenyltransferase (EC 2.7.1.167, 2.7.7.70), encoded by unknown gene. Rhea 27465, 27466; KEGG R05644; MetaNetX MNXR100378.
- ADP-D-glycero-D-manno-heptose -> ADP-L-glycero-D-manno-heptose in the cytoplasm. ADP-D-glycero-D-manno-heptose epimerase (EC 5.1.3.20), encoded by unknown gene. Rhea 17577, 17578; KEGG R05176; MetaNetX MNXR95551.
- dTDP-4-dehydro-6-deoxy-L-mannose(2-) + H+ + NADPH <-> dTDP-L-rhamnose + NADP+ in the cytoplasm. DTDP-4-dehydrorhamnose reductase (EC 1.1.1.133), encoded by unknown gene. Rhea 21796, 21797; KEGG R02777; MetaNetX MNXR104760.
- H2O + UDP-3-O-(3-hydroxytetradecanoyl)-N-acetylglucosamine -> acetate + UDP-3-O-(3-hydroxytetradecanoyl)-D-glucosamine in the cytoplasm. UDP-3-O-acetylglucosamine deacetylase (EC 3.5.1.108), encoded by g.1744.peg.2138 or g.1744.peg.2891. Rhea 25209, 25210; KEGG R04587; MetaNetX MNXR105110.
- (R)-3-Hydroxytetradecanoyl-[acyl-carrier protein] + UDP-3-O-(3-hydroxytetradecanoyl)-D-glucosamine -> acyl carrier protein + H+ + UDP-2,3-bis(3-hydroxytetradecanoyl)glucosamine in the cytoplasm. UDP-3-O-(3-hydroxymyristoyl)glucosamine acyltransferase (EC 2.3.1.191), encoded by g.1744.peg.1368. KEGG R04550; MetaNetX MNXR105007.
- 2,3-Bis(3-hydroxytetradecanoyl)-beta-D-glucosaminyl 1-phosphate + UDP-2,3-bis(3-hydroxytetradecanoyl)glucosamine -> H+ + Lipid A Disaccharide + UDP in the cytoplasm. Lipid A disaccaride synthase (EC 2.4.1.182), encoded by g.1744.peg.879. Rhea 22668, 22669; KEGG R04606; MetaNetX MNXR101119.
- ATP + Lipid A Disaccharide -> ADP + H+ + 2,3,23-Tetrakis(beta-hydroxymyristoyl)-D-glucosaminyl-1,6-beta-D-glucosamine 1,4-bisphosphate in the cytoplasm. Tetraacyldisaccharide 4'kinase (EC 2.7.1.130), encoded by g.1744.peg.208. Rhea 20700, 20701; KEGG R04657; MetaNetX MNXR104762.
- H2O + UDP-2,3-bis(3-hydroxytetradecanoyl)glucosamine -> 2 H+ + 2,3-Bis(3-hydroxytetradecanoyl)-beta-D-glucosaminyl 1-phosphate + UMP in the cytoplasm. UDP-sugar hydrolase (EC 3.6.1.45, 3.6.1.54), encoded by g.1744.peg.1930. Rhea 25213, 25214; KEGG R04549; MetaNetX MNXR105170.